enterobacterial common antigen biosynthesis

Source: MetaCyc pathway diagram

Identifier: ECASYN-PWY

Processes:
1. UDP-N-acetyl-α-D-glucosamine <=> UDP-N-acetyl-α-D-mannosamine
   catalysed by: WecB (needs or is activated by UDP-N-acetyl-α-D-glucosamine); MnaA (inhibited by a tunicamycin); MnaA
2. UDP-N-acetyl-α-D-mannosamine + 2 NAD+ + H2O => 2 NADH + 3 H+ + UDP-N-acetyl-α-D-mannosaminuronate
   catalysed by: WecC (needs or is activated by K+, ammonium)
3. di-trans,octa-cis-undecaprenyl phosphate + UDP-N-acetyl-α-D-glucosamine => UMP + lipid I
   catalysed by: TagO [plasma membrane] (inhibited by a tunicamycin [plasma membrane]); WecA; Rfe (needs or is activated by CHAPS, Mg2+) (inhibited by a tunicamycin); TarO (inhibited by a tunicamycin)
4. UDP-N-acetyl-α-D-mannosaminuronate + lipid I => lipid II + H+ + UDP
   catalysed by: RffM
5. dTDP-4-amino-4,6-dideoxy-α-D-galactose + acetyl-CoA => coenzyme A + dTDP-4-acetamido-4,6-dideoxy-α-D-galactose + H+
   catalysed by: RffC
6. lipid II + dTDP-4-acetamido-4,6-dideoxy-α-D-galactose => H+ + lipid III + dTDP
   catalysed by: RffT [plasma membrane]
7. dTTP + H+ + α-D-glucopyranose 1-phosphate <=> diphosphate + dTDP-α-D-glucose
   catalysed by: RmlA; DnmL; glucose-1-phosphate thymidylyltransferase; RffH; RfbA (needs or is activated by Mg2+) (inhibited by diphosphate, dTDP-α-D-glucose, UDP-D-glucose, dTDP-β-L-rhamnose); Gtt; GerD; RfbA; MtmD; MegL; OleS; JadQ; NovV
8. dTDP-α-D-glucose => dTDP-4-dehydro-6-deoxy-α-D-glucopyranose + H2O
   catalysed by: DnmM; GerE; RmlB; Gdh (needs or is activated by NAD+) (inhibited by dTTP, dTDP); dTDP-glucose 4,6-dehydratase; RavE; NovT; JadT; MtmE; OleE; RffG; MegM; dTDP-glucose-4,6-dehydratase; DesIV; Gdh (needs or is activated by NAD+); RfbB (needs or is activated by NAD+) (inhibited by TDP-6-deoxy-D-glucose, R'C(R)SH)
9. dTDP-4-amino-4,6-dideoxy-α-D-galactose + 2-oxoglutarate => dTDP-4-dehydro-6-deoxy-α-D-glucopyranose + glu
